Saccharomyces cerevisiae S288C: enzymatic reactions outside pathways, EC 5.5

Source: YeastCyc

Reactions:
- β-D-glucose 6-phosphate => 1D-myo-inositol 3-monophosphate (EC 5.5.1.4; RXN66-579)
   enzyme: inositol-3-phosphate synthase, encoded by INO1 (YJL153C)
